sodium arsenite
Macaca fascicularis, Comparative Toxicogenomics Database, MeSH C017947

Sodium arsenite results in decreased expression of protein:
- ANXA6, ARCN1, ARG1, CARMIL3, CBS, EHHADH, ENO1, ERLIN2, FBP1, G6PC1, GPX1, KRT1, MCF2L2, PCK1, PCK2, PLS3, SELENBP1, TBK1 (PMID 24866292)

Sodium arsenite results in increased expression of protein:
- G6PD, H2AX, HSPA9, PC, PCNA, TUBB (PMID 24866292)

Sodium arsenite results in increased expression of protein modified form:
- CHEK2, PCNA (PMID 24866292)

Effects on cell and tissue processes:
- sodium arsenite affects cellular response to DNA damage stimulus, in Liver (PMID 24866292)
- sodium arsenite affects cellular response to toxic substance, in Liver (PMID 24866292)
- sodium arsenite affects glucose metabolic process, in Liver (PMID 24866292)
- sodium arsenite affects response to oxidative stress, in Liver (PMID 24866292)
